MNXR201714: methoxylated aromatic compound--corrinoid protein Co-methyltransferase

Reaction: Co(I)-[methoxylated-aromatic-compound-specific corrinoid protein] (MNXM1563373) + veratrole (MNXM88792) = methyl-Co(III)-[methoxylated-aromatic-compound-specific corrinoid protein] (MNXM1563374) + 3-methoxyphenol (MNXM6823)
Not balanced or not checked.
Compounds:
- Co(I)-[methoxylated-aromatic-compound-specific corrinoid protein] (MNXM1563373; rheaG:18101)
- veratrole (MNXM88792; chebi:59114), C8H10O2, charge 0, SMILES COC1=CC=CC=C1OC
- methyl-Co(III)-[methoxylated-aromatic-compound-specific corrinoid protein] (MNXM1563374; rheaG:18102)
- 3-methoxyphenol (MNXM6823; chebi:52678), C7H8O2, charge 0, SMILES COC1=CC(O)=CC=C1
EC numbers: 2.1.1.382 (methoxylated aromatic compound--corrinoid protein Co-methyltransferase)

The same reaction in each source database:
- Rhea 72347: veratrole + Co(I)-[methoxylated-aromatic-compound-specific corrinoid protein] + H(+) = 3-methoxyphenol + methyl-Co(III)-[methoxylated-aromatic-compound-specific corrinoid protein]
